MNXR194614: reaction in the MetaNetX namespace

Reaction: 2 oxidized [2Fe-2S]-[ferredoxin] + 1-(9Z,12Z,15Z-octadecatrienoyl)-2-acyl-3-[alpha-D-galactosyl-(1->6)-beta-D-galactosyl]-sn-glycerol + 2 H2O = 2 reduced [2Fe-2S]-[ferredoxin] + 1-(9Z,12Z-octadecadienoyl)-2-acyl-3-[alpha-D-galactosyl-(1->6)-beta-D-galactosyl]-sn-glycerol + O2
Not balanced or not checked.

The same reaction in each source database:
- Rhea 66516: 1-(9Z,12Z-octadecadienoyl)-2-acyl-3-[alpha-D-galactosyl-(1->6)-beta-D-galactosyl]-sn-glycerol + 2 reduced [2Fe-2S]-[ferredoxin] + O2 + 2 H(+) = 1-(9Z,12Z,15Z-octadecatrienoyl)-2-acyl-3-[alpha-D-galactosyl-(1->6)-beta-D-galactosyl]-sn-glycerol + 2 oxidized [2Fe-2S]-[ferredoxin] + 2 H2O
